Activation of AMPA receptors

Organism: Homo sapiens
Source: Reactome R-HSA-399710; GO: chemical synaptic transmission (GO:0007268)

AMPA receptors are functionally either Ca permeable or Ca impermeable based on the subunit composition. Ca permeability is determined by GluR2 subunit which undergoes post-transcriptional RNA editing that changes glutamine (Q) at the pore to arginine (R). Incorporation of even a single subunit in the AMPA receptor confers Ca-limiting properties. Ca permeable AMPA receptors permit Ca and Na whereas Ca impermeable AMPA receptors permit only Na. In general, glutamatergic neurons contain Ca impermeable AMPA receptors and GABAergic interneurons contain Ca permeable AMPA receptors. However, some synapses do contain a mixture of Ca permeable and Ca impermeable AMPA receptors. GluR1-4 are encoded by four genes however, alternative splicing generates several functional subunits namely long and short forms of GluR1 and GluR2. GluR4 has long tail only and GluR3 has short tail only. Besides the differences in the tail length, flip/flop isoforms are generated by an interchangeable exon that codes the fourth membranous domain towards the C terminus. The fip/flop isoforms determine rate of desensitization/resensitization and the rate of channel closing. Receptors homomers or heteromers assembled from the combination of GluR1-4 subunits that vary in C tail length and flip/flop versions generates a whole battery of functionally distinct AMPA receptors.
Evidence (PubMed): 7973663, 16723221, 17256974

Parent pathway: Glutamate binding, activation of AMPA receptors and synaptic plasticity

Steps, following the curated links (steps without a link are placed after those that make their inputs):

Reaction 1: Ca permeable AMPA receptor ligand binding
Inputs: L-Glu [extracellular region] + Ca permeable AMPA receptors [plasma membrane]
Outputs: Ca permeable AMPA receptor ligand complex [plasma membrane]
AMPA receptors bind glutamate, released in the synaptic cleft by the presynaptic cell, in the ligand binding region in the N terminal domain.
Where:
  L-Glu = L-glutamate(1-)
  Ca permeable AMPA receptors = any of AMPA receptors containing GluR1 (heteromers), GluR1 receptors
  AMPA receptors containing GluR1 (heteromers) = complex of 2 GluR3/GluR4, 2 GRIA1
  GluR3/GluR4 = any of GRIA3, GRIA4
  GluR1 receptors = complex of 4 GRIA1
  Ca permeable AMPA receptor ligand complex = complex of L-Glu, Ca permeable AMPA receptors
Evidence (PubMed): 19144831, 14567697
Follows, from another pathway: Release of L-Glutamate at the synapse (in Glutamate Neurotransmitter Release Cycle); Trafficking of GluR1-containing AMPA receptors (in Trafficking of AMPA receptors)
Leads to: step 3

Reaction 2: Activation of Ca permeable AMPA receptors
Inputs: Na+ [extracellular region]
Outputs: Na+ [cytosol]
Enzyme or catalyst: Ca permeable AMPA receptor ligand complex [plasma membrane], excitatory extracellular ligand-gated monoatomic ion channel activity
Each AMPA receptor subunit binds one glutamate molecule in the ligand binding site in the N terminus. Each receptor is capable of binding four glutamate molecule, however, channel opens when two sites are occupied by the ligand and the current increases with increased ligand binding. Ca permeable AMPA receptors containing homomers of GluR1 or heteromers containing GluR1, GluR3 and GluR4 conduct Ca upon glutamate or agonist namely AMPA (alpha-amino-3-hydroxy-5-methyl-4-isoxazolepropionic acid) binding. Calcium permeable AMPA receptors conduct Ca and other cations such as Na. The inonic flux leads to Ca or Na currents that leads to either increase in the intracellular Ca concentration leading to further Ca-dependent signaling or increase in depolarization that opens voltage gated channels such as NMDA receptors that require both membrane depolarization and glutamate binding for activation.
Evidence (PubMed): 19217372

Reaction 3: Activation of Ca permeable AMPA receptors
Inputs: Ca2+ [extracellular region]
Outputs: Ca2+ [cytosol]
Enzyme or catalyst: Ca permeable AMPA receptor ligand complex [plasma membrane], excitatory extracellular ligand-gated monoatomic ion channel activity
Each AMPA receptor subunit binds one glutamate molecule in the ligand binding site in the N terminus. Each receptor is capable of binding four glutamate molecule, however, channel opens when two sites are occupied by the ligand and the current increases with increased ligand binding. Ca permeable AMPA receptors containing homomers of GluR1 or heteromers containing GluR1, GluR3 and GluR4 conduct Ca upon glutamate or agonist namely AMPA (alpha-amino-3-hydroxy-5-methyl-4-isoxazolepropionic acid) binding. Calcium permeable AMPA receptors conduct Ca and other cations such as Na. The inonic flux leads to Ca or Na currents that leads to either increase in the intracellular Ca concentration leading to further Ca-dependent signaling or increase in depolarization that opens voltage gated channels such as NMDA receptors that require both membrane depolarization and glutamate binding for activation.
Evidence (PubMed): 12172541
Follows, from another pathway: Trafficking of GluR1-containing AMPA receptors (in Trafficking of AMPA receptors)

Reaction 4: Ca impermeable AMPA receptor ligand binding
Inputs: L-Glu [extracellular region] + Ca impermeable AMPA receptors [plasma membrane]
Outputs: Ca impermeable AMPA receptor ligand complex [plasma membrane]
AMPA receptors bind glutamate, released in the synaptic cleft by the presynaptic cell, in the ligand binding region in the N terminal domain.
Where:
  Ca impermeable AMPA receptors = any of AMPA receptors containing GluR2 (heteromers), AMPA receptors containing GluR1 and GluR2, AMPA receptors containing GluR2 (homomers)
  AMPA receptors containing GluR2 (heteromers) = complex of 2 GluR3/GluR4, 2 GRIA2
  AMPA receptors containing GluR1 and GluR2 = complex of 2 GRIA2, 2 GRIA1
  AMPA receptors containing GluR2 (homomers) = complex of 4 GRIA2
  Ca impermeable AMPA receptor ligand complex = complex of L-Glu, Ca impermeable AMPA receptors
Evidence (PubMed): 19144831, 14567697
Follows, from another pathway: Release of L-Glutamate at the synapse (in Glutamate Neurotransmitter Release Cycle)
Leads to: step 5

Reaction 5: Activation of Ca impermeable AMPA receptors
Inputs: Na+ [extracellular region]
Outputs: Na+ [cytosol]
Enzyme or catalyst: Ca impermeable AMPA receptor ligand complex [plasma membrane], excitatory extracellular ligand-gated monoatomic ion channel activity
Each AMPA receptor subunit binds one glutamate molecule in the ligand binding site in the N terminus. Each receptor is capable of binding four glutamate molecules however, channel opens when two sites are occupied by the ligand and the current increases with increased ligand binding. Ca impermeable AMPA receptors containing GluR2 subunit conduct Na currents upon activation by either glutamate binding or agonist, AMPA (alpha-amino-3-hydroxy-5-methyl-4-isoxazolepropionic acid) binding. The Na currents mainly lead to depolarization of the membrane leading to activation of voltage gated channels such as NMDA receptors that require both agonist binding and depolarization for their activation.
Evidence (PubMed): 17409242

Genes (4): GRIA1, GRIA2, GRIA3, GRIA4